Regulon: BirA regulon
Species: Bacillus pumilus SAFR-032
Database: RegPrecise 3
Biological process: Biotin biosynthesis
Effector: Biotin
Regulator family: BirA
Regulator locus tag: BPUM_1975
Regulog: BirA - Bacillales
Regulator type: Transcription factor
Regulation mode: repressor
Size: 5 genes in 3 operons
Method: comparative genomics reconstruction; positions are relative to the first gene's start codon

Regulated operons:
Operon bioB
  Site: ATGTTAAC-(15)-GTTAACAT at -48 (score 8.7)
  bioB (BPUM_2779): Biotin synthase (EC 2.8.1.6)
Operon bioY2-yhfT-yhfS
  Site: ATGTTAAC-(15)-GTTGACAT at -88 (score 8.6)
  bioY2 (BPUM_2376): Substrate-specific component BioY of biotin ECF transporter
  yhfT (BPUM_2375): Long-chain-fatty-acid--CoA ligase (EC 6.2.1.3)
  yhfS (BPUM_2374): Acetyl-CoA acetyltransferase (EC 2.3.1.9)
Operon bioY1
  Site: TTGTTAAC-(15)-GTTGACAA at -83 (score 8.7)
  bioY1 (BPUM_2863): Substrate-specific component BioY of biotin ECF transporter
